bulbiferamide B, bulbiferamide C, bulbiferamide D biosynthetic gene cluster from Microbulbifer sp. VAAF005 (MIBiG BGC0002949)

Organism: Microbulbifer sp. VAAF005 (NCBI taxon 3034230)
Biosynthetic class: NRPS, Type I (thioesterases P0078_09225; release by macrolactamization (Ureidohexapeptides that are macrocyclized via amide bond formation with a tryptophan side chain indole. A cyclic tetrapeptide appending a ureido-bridged two amino acid unit.) [doi:10.1002/cbic.202300190, doi:10.1021/acs.jnatprod.2c01083])
Locus: CP120233.1, positions 2085246-2104357. Evidence linking the locus to the compound: Correlation of genomic and metabolomic data [doi:10.1002/cbic.202300190]; Homology-based prediction [doi:10.1002/cbic.202300190]
Annotation: completeness unknown, quality high, entry pending.

There is a Thr dehydration that according to author is catalysed by C domain, but it would be a tailoring enzyme.

Compounds
- bulbiferamide B: C43H60N10O9, 860.5000 Da; class Macrocyclic; moieties Ureidohexapeptide; SMILES OC([C@H](NC(N[C@@H](CC(C)C)C(N[C@@H](CC1=CN(C([C@H]([C@H](C)O)NC([C@@H](NC([C@H]([C@@H](C)CC)N2)=O)CCCNC(N)=N)=O)=O)C3=C1C=CC=C3)C2=O)=O)=O)CC4=CC=CC=C4)=O; bioactivity: anti-Gram-negative, anti-Gram-positive; structure evidence: NMR [doi:10.1002/cbic.202300190]; MS/MS [doi:10.1002/cbic.202300190]; Chemical derivatisation [doi:10.1002/cbic.202300190]
- bulbiferamide C: C43H58N10O8, 842.5000 Da; class Macrocyclic; moieties Ureidohexapeptide; SMILES OC([C@H](NC(N[C@@H](CC(C)C)C(N[C@@H](CC1=CN(C(/C(NC([C@@H](NC([C@H]([C@@H](C)CC)N2)=O)CCCNC(N)=N)=O)=C/C)=O)C3=C1C=CC=C3)C2=O)=O)=O)CC4=CC=CC=C4)=O; bioactivity: anti-Gram-positive, anti-Gram-negative; structure evidence: NMR [doi:10.1002/cbic.202300190]; MS/MS [doi:10.1002/cbic.202300190]; Chemical derivatisation [doi:10.1002/cbic.202300190]
- bulbiferamide D: C42H56N10O8, 828.5000 Da; class Macrocyclic; moieties Ureidohexapeptide; SMILES OC([C@H](NC(N[C@@H](CC(C)C)C(N[C@@H](CC1=CN(C(/C(NC([C@@H](NC([C@H](C(C)C)N2)=O)CCCNC(N)=N)=O)=C/C)=O)C3=C1C=CC=C3)C2=O)=O)=O)CC4=CC=CC=C4)=O; bioactivity: anti-Gram-positive, anti-Gram-negative; structure evidence: NMR [doi:10.1002/cbic.202300190]; MS/MS [doi:10.1002/cbic.202300190]; Chemical derivatisation [doi:10.1002/cbic.202300190]

Enzyme order: bulbA[A-T-C-A-T] -> bulbB[C-A-T-C-A-t] -> bulbC[C-A-T] -> bulbD[C]+bulbE[C] -> bulbE[A-T-TE] => bulbiferamides [doi:10.1002/cbic.202300190]

Genes, in cluster order
- P0078_09200 (WHI48530.1): amino acid adenylation domain-containing protein. predicted role: biosynthetic; domain order AMP-binding - PP-binding - Condensation_LCL - AMP-binding - PCP
- P0078_09205 (WHI48531.1): amino acid adenylation domain-containing protein. predicted role: biosynthetic; domain order Condensation_LCL - AMP-binding - PCP - Condensation_LCL - AMP-binding - PCP
- P0078_09210 (WHI49053.1): amino acid adenylation domain-containing protein. predicted role: biosynthetic; domain order Condensation_LCL - AMP-binding - PCP
- P0078_09215 (WHI48532.1): condensation domain-containing protein. predicted role: biosynthetic, additional; domain order Condensation_LCL
- P0078_09220: amino acid adenylation domain-containing protein. predicted role: biosynthetic; domain order AMP-binding - PCP
- P0078_09225 (WHI49054.1): thioesterase domain-containing protein. domain order Thioesterase

References: doi:10.1002/cbic.202300190, doi:10.1021/acs.jnatprod.2c01083